CGR1 (SGD:S000002997)
GO-CAM causal activity model. Organism: Saccharomyces cerevisiae S288C.

Annotated activities:
- CGR1 acts in ribosome biogenesis [PMID 11116400]
- CGR1 has no recorded molecular function [GO_REF:0000015]
- CGR1 acts in rRNA processing [PMID 11932453]
Other statements:
- CGR1 (located in nucleolus) [PMID 11116400]
- CGR1 (located in nucleus) [PMID 22842922]
- CGR1 (part of preribosome, large subunit precursor) [PMID 17443350]